Causal activity model. Organism: Danio rerio.

1. activity of prdm13 [mutant phenotype: PMID 35390279]
   is causally upstream of or within cerebellar Purkinje cell differentiation [mutant phenotype: PMID 35390279]

Gene products: prdm13

Model: Cerebellar Purkinje cell differentiation enabled by prdm13 Drer